Pathway: L-lysine biosynthesis via DAP pathway
Organism: Salmonella paratyphi C (strain RKS4594)

Class: Amino-acid biosynthesis

Sub-pathway: (S)-tetrahydrodipicolinate from L-aspartate
Step 4 of 4: 4-hydroxy-tetrahydrodipicolinate reductase, gene dapB (SPC_0068), UniProt C0Q4K5, EC 1.17.1.8
  (S)-2,3,4,5-tetrahydrodipicolinate + NAD(+) + H2O = (2S,4S)-4-hydroxy-2,3,4,5-tetrahydrodipicolinate + NADH + H(+) [RHEA:35323]
  (S)-2,3,4,5-tetrahydrodipicolinate + NADP(+) + H2O = (2S,4S)-4-hydroxy-2,3,4,5-tetrahydrodipicolinate + NADPH + H(+) [RHEA:35331]
  Location: Cytoplasm
  Evidence for the pathway: by sequence model

Sub-pathway: LL-2,6-diaminopimelate from (S)-tetrahydrodipicolinate (succinylase route)
Step 1 of 3: 2,3,4,5-tetrahydropyridine-2,6-dicarboxylate N-succinyltransferase, gene dapD (SPC_0229), UniProt C0Q5S6, EC 2.3.1.117
  (S)-2,3,4,5-tetrahydrodipicolinate + succinyl-CoA + H2O = (S)-2-succinylamino-6-oxoheptanedioate + CoA [RHEA:17325]
  Location: Cytoplasm
  Evidence for the pathway: by sequence model
Step 3 of 3: Succinyl-diaminopimelate desuccinylase, gene dapE (SPC_1176), UniProt C0PYS5, EC 3.5.1.18
  N-succinyl-(2S,6S)-2,6-diaminopimelate + H2O = (2S,6S)-2,6-diaminopimelate + succinate [RHEA:22608]
  Cofactors: Zn(2+), Co(2+)
  Evidence for the pathway: by sequence model
